Pathway figure: Diagram showing the potential role of the RAGE signaling pathway in the actions of AGEs on JNK activation and ECV304 viability inhibition
Paper: Hyperoside Downregulates the Receptor for Advanced Glycation End Products (RAGE) and Promotes Proliferation in ECV304 Cells via the c-Jun N-Terminal Kinases (JNK) Pathway Following Stimulation by Advanced Glycation End-Products In Vitro. Zhengyu Zhang, et al. Int J Mol Sci. 2013 Nov;14(11):22697-22707. PMC3856085, F5
Candidate Homo sapiens genes, from OCR of the figure and alias matching: AGER, MAPK9, MAPK10, MAPK8

Caption: Diagram showing the potential role of the RAGE signaling pathway in the actions of AGEs on JNK activation and ECV304 viability inhibition. Increased blood sugar (diabetes) can trigger rapid increases in AGEs on the walls of vein grafts and arteries. As the ligand of RAGE, AGEs can cause deformation of ECV304 cells, activating RAGE and its downstream signaling molecules, including JNK. Activated JNK (P-JNK) leads to overexpression of RAGE and viability inhibition of ECV304 cells (MTT), thereby altering vascular structure and function. Blocking RAGE and its downstream molecules by hyperoside might inhibit vascular remodeling induced by AGEs.
